Reaction: NADH + H+ + Indigocarmine <-> NAD+ + Leucoindigocarmine (SABIO-RK)

Bacillus subtilis: Oxidoreductases (EC 1). Source: Enzymatic reduction of complex redox dyes using NADH-dependent reductase from Bacillus subtilis coupled with cofactor regeneration (PMID 19662398).
  Indigocarmine + NADH + H+ => Leucoindigocarmine + NAD+; rate law Michaelis-Menten; pH 7, 25 °C; concentration(NADH) 6.25e-07 to 0.000125 M, concentration(unknown compound) 8.334e-07 katal l^-1, Vmax/Km(NADH) 0.9137 s^-1, concentration(Indigocarmine) 2.5e-06 M, Km(NADH) 0.00011 ± 1.8e-05 M, Vmax 0.0001005 ± 1.2e-05 M s^-1
  NADH + H+ + Indigocarmine => Leucoindigocarmine + NAD+; rate law Michaelis-Menten; pH 9, 25 °C; concentration(unknown compound) 8.334e-07 katal l^-1, concentration(Indigocarmine) 2.5e-06 M, Km(NADH) 3e-05 ± 2e-06 M, Vmax 0.0001345 ± 1.467e-05 M s^-1, Vmax/Km(NADH) 4.483 s^-1, concentration(NADH) 6.25e-07 to 0.000125 M
  Indigocarmine + H+ + NADH => NAD+ + Leucoindigocarmine; rate law Michaelis-Menten; pH 11, 25 °C; concentration(NADH) 6.25e-07 to 0.000125 M, concentration(Indigocarmine) 2.5e-06 M, Km(NADH) 9e-05 ± 4e-06 M, concentration(unknown compound) 8.334e-07 katal l^-1, Vmax/Km(NADH) 1.857 s^-1, Vmax 0.0001672 ± 2.5e-05 M s^-1